Reaction: pikromycin + NADP(+) + H2O = H(+) + O2 + NADPH + narbomycin
Mass and charge balanced.
Compounds:
- pikromycin (MNXM1364020; chebi:76800), C28H48NO8, charge 1, SMILES CC[C@H]1OC(=O)[C@H](C)C(=O)[C@H](C)[C@@H](O[C@@H]2O[C@H](C)C[C@H]([NH+](C)C)[C@H]2O)[C@@H](C)C[C@@H](C)C(=O)/C=C/[C@]1(C)O
- NADP(+) (MNXM5; chebi:58349), C21H25N7O17P3, charge -3, SMILES NC(=O)C1=CC=C[N+]([C@@H]2O[C@H](COP(=O)([O-])OP(=O)([O-])OC[C@H]3O[C@@H](N4C=NC5=C4N=CN=C5N)[C@H](OP(=O)([O-])[O-])[C@@H]3O)[C@@H](O)[C@H]2O)=C1
- H2O (WATER; mnx:WATER), H2O, charge 0, SMILES [H]O[H]
- H(+) (MNXM1; mnx:PROTON), H, charge 1, SMILES [H+]
- O2 (MNXM735438; chebi:15379), O2, charge 0, SMILES O=O
- NADPH (MNXM738702; chebi:57783), C21H26N7O17P3, charge -4, SMILES NC(=O)C1=CN([C@@H]2O[C@H](COP(=O)([O-])OP(=O)([O-])OC[C@H]3O[C@@H](N4C=NC5=C4N=CN=C5N)[C@H](OP(=O)([O-])[O-])[C@@H]3O)[C@@H](O)[C@H]2O)C=CC1
- narbomycin (MNXM739111; chebi:76801), C28H48NO7, charge 1, SMILES CC[C@H]1OC(=O)[C@H](C)C(=O)[C@H](C)[C@@H](O[C@@H]2O[C@H](C)C[C@H]([NH+](C)C)[C@H]2O)[C@@H](C)C[C@@H](C)C(=O)/C=C/[C@H]1C

The same reaction in each source database:
- ModelSEED: NADPH + O2 + H+ + Narbomycin = H2O + NADP + Pikromycin

Names: R06464; narbomycin,NADPH:oxygen oxidoreductase (pikromycin-forming)

Source identifiers: ModelSEED rxn04325
MetaNetX MNXR149593
